LPS lipid A biosynthesis in Clostridium novyi (strain NT)

Class: Bacterial outer membrane biogenesis

Member: Bifunctional protein GlmU, gene glmU (NT01CX_1014), UniProt A0PXK8, EC 2.7.7.23, 2.3.1.157
  alpha-D-glucosamine 1-phosphate + acetyl-CoA = N-acetyl-alpha-D-glucosamine 1-phosphate + CoA + H(+) [RHEA:13725]
  N-acetyl-alpha-D-glucosamine 1-phosphate + UTP + H(+) = UDP-N-acetyl-alpha-D-glucosamine + diphosphate [RHEA:13509]
  Cofactors: Mg(2+)
  Location: Cytoplasm
  Function: Catalyzes the last two sequential reactions in the de novo biosynthetic pathway for UDP-N-acetylglucosamine (UDP-GlcNAc). The C-terminal domain catalyzes the transfer of acetyl group from acetyl coenzyme A to glucosamine-1-phosphate (GlcN-1-P) to produce N-acetylglucosamine-1-phosphate (GlcNAc-1-P), which is converted into UDP-GlcNAc by the transfer of uridine 5-monophosphate (from uridine 5-triphosphate), a reaction catalyzed by the N-terminal domain.
  Evidence for the pathway: by sequence model
